Pathway figure: Action of PDT
Paper: Self-Applied Daylight Photodynamic Therapy: A Paradigm Shift?. Emilio Garcia-Mouronte, et al. Int J Mol Sci. 2025 Jan;26(2). PMC11766313, F1
Automatic matches of the figure's words to Homo sapiens gene names (unchecked): MAL

Caption: Mechanism of action of PDT. Exogenous ALA or MAL are taken up by cells. MAL needs to be hydrolysed to ALA by intracellular esterases. ALA enters the heme biosynthesis pathway. Within the mitochondria, glycine and succinyl-CoA are converted into ALA by the enzyme ALA synthetase. This step is tightly regulated by negative feedback from heme, preventing excessive production of intermediates. ALA progresses through the porphyrin biosynthetic pathway, eventually forming PpIX. In normal conditions, PpIX is converted into heme by ferrochelatase. However, in tumour cells, reduced ferrochelatase activity leads to the preferential accumulation of PpIX. Upon exposure to a light source (usually at 635 nm), PpIX becomes activated, leading to the generation of singlet oxygen (¹O₂) and other ROS, such as superoxide anion radicals (O2•−), hydrogen peroxide (H2O2), and hydroxyl radicals (•OH). These ROS induce oxidative damage to cellular structures, resulting in selective tumour cell death
